Pathway figure: Ovarian Fragmentation and AKT Stimulation for Expansion of Fertile Lifespan
Paper: Ovarian Fragmentation and AKT Stimulation for Expansion of Fertile Lifespan. Kim Cat Tuyen Vo, et al. Front Reprod Health. 2021;3:636771. PMC9580792, F2

Caption: Mechanical force disrupts ovarian Hippo signaling pathway and promotes follicle growth. Mechanical signals incurred by ovarian fragmentation, incision, drilling, or wedge resection lead to actin polymerization that disrupted ovarian Hippo signaling, resulting in nuclear translocation of Yes-associated protein (YAP). Nuclear YAP interacted with transcriptional enhanced associate domain (TEAD) transcriptional factors to increase the expression of downstream biochemical signals (cystein-rich 61, connective tissue growth factor, and nephroblastoma overexpressed [CCN] growth factors and BIRC apoptosis inhibitors), resulting in follicle growth. Ovarian damage–induced follicle growth started with mechanical stimulation but ended with local biochemical changes to promote follicle growth.
